Kinetic measurements of one enzymatic reaction
Cryptosporidium parvum: protein O-GlcNAc transferase (EC 2.4.1.255), cgd1_1300 (Q5CSU3). Source: Molecular characterization of nucleocytosolic O-GlcNAc transferases of Giardia lamblia and Cryptosporidium parvum (PMID 18948359).
  - forward direction
Giardia lamblia: protein O-GlcNAc transferase (EC 2.4.1.255), GL50803_12081 (A8BFN4). Source: Molecular characterization of nucleocytosolic O-GlcNAc transferases of Giardia lamblia and Cryptosporidium parvum (PMID 18948359).
  - forward direction

Reaction: UDP-N-acetyl-D-glucosamine + Protein <-> UDP + 3-O-(N-Acetyl-beta-D-glucosaminyl)-protein (SABIO-RK)